Organism: Geobacillus thermodenitrificans (strain NG80-2)

Sub-pathway: D-xylulose 5-phosphate from L-arabinose (bacterial route)
Step 1 of 3: L-arabinose isomerase, gene araA (GTNG_1795), UniProt A4IPA1, EC 5.3.1.4
  beta-L-arabinopyranose = L-ribulose [RHEA:14821]
  Cofactors: Mn(2+)
  Evidence for the pathway: by sequence model
Step 2 of 3: Ribulokinase, gene araB (GTNG_1796), UniProt A4IPA2, EC 2.7.1.16
  D-ribulose + ATP = D-ribulose 5-phosphate + ADP + H(+) [RHEA:17601]
  L-ribulose + ATP = L-ribulose 5-phosphate + ADP + H(+) [RHEA:22072]
  Evidence for the pathway: by sequence model

Pathway: L-arabinose degradation via L-ribulose (carbohydrate degradation) in Geobacillus thermodenitrificans (strain NG80-2).
